# Notch3 (notch 3)

Organism: Mus musculus
Source: PhosphoSitePlus regulatory sites

Modified sites with a known effect (3):
- S1673 phosphorylation: ARRKREHsTLWFPEG | function: protein stabilization; molecular association, regulation; intracellular localization | process: carcinogenesis, induced; transcription, inhibited | protein binding: CSL (disrupted) | PMID 33775697
- K1692 acetylation: KDIAAGHkGRREPVG | function: protein degradation; ubiquitination | process: carcinogenesis, inhibited; cell growth, inhibited; transcription, inhibited; signaling pathway regulation | PMID 22120716
- K1731 acetylation: DSECPEAkRLKVEEP | function: protein degradation; ubiquitination | process: carcinogenesis, inhibited; cell growth, inhibited; transcription, inhibited; signaling pathway regulation | PMID 22120716

Protein type: Membrane protein, integral
UniProt: Q61982
